taurohyodeoxycholic acid
Homo sapiens, Comparative Toxicogenomics Database, MeSH C083510

Effects on cell and tissue processes:
- [Oxaliplatin co-treated with taurohyodeoxycholic acid] results in increased apoptotic process, in Hep G2 Cells (PMID 19728331)
